Organism: Homo sapiens
Type: enzyme
EC: 2.3.2.23
Location: Endoplasmic reticulum membrane; Single-pass type IV membrane protein
General function: Involved in acid-amino acid ligase activity
Specific function: Catalyzes the covalent attachment of ubiquitin to other proteins. Functions in the selective degradation of misfolded membrane proteins from the endoplasmic reticulum (ERAD).
Domains: UQ_con (PF00179)

## Reactions
Adenosine triphosphate + ubiquitin + protein lysine = Adenosine monophosphate + Pyrophosphate + protein N-ubiquityllysine (experimental data)

## Associated metabolites
Adenosine monophosphate; Pyrophosphate; Adenosine triphosphate; Phosphate

## Pathways
Parkinson disease (map05012); Protein processing in endoplasmic reticulum (map04141); protein ubiquitination; Ubiquitin mediated proteolysis (map04120)

## Gene Ontology
Biological process: protein N-linked glycosylation via asparagine; ER-associated protein catabolic process
Cellular component: integral to membrane; endoplasmic reticulum membrane
Function: catalytic activity; ligase activity; ligase activity, forming carbon-nitrogen bonds; acid-amino acid ligase activity; small conjugating protein ligase activity
Molecular function: ATP binding; ubiquitin-protein ligase activity
Process: metabolic process; biological regulation; regulation of biological process; regulation of metabolic process; regulation of macromolecule metabolic process; macromolecule metabolic process; macromolecule modification; protein modification process; post-translational protein modification; regulation of protein metabolic process

## References
PMID 14574404, PMID 14702039, PMID 15489334, PMID 18669648, PMID 17924679, PMID 11042152, PMID 10810093, PMID 10708578, PMID 12082160

Protein: Ubiquitin-conjugating enzyme E2 J1 (gene UBE2J1, UniProt Q9Y385, HMDBP00643, locus 6q15); also called HsUBC6e, NCUBE-1, Non-canonical ubiquitin-conjugating enzyme 1, Yeast ubiquitin-conjugating enzyme UBC6 homolog E